Chloroplast Phenylpyruvate (cpd30003) in ModelSEED biochemistry

Synonyms: Phenylpyruvate

Formed in:
- Prephenate <=> H2O + CO2 + Chloroplast Phenylpyruvate (rxn33962, EC 4.2.1.51)
Consumed in:
- L-Glutamate + Chloroplast Phenylpyruvate <=> 2-Oxoglutarate + Phenylalanine (rxn33963, EC 2.6.1.57)